Reaction: FAD + 4,4'-Diapo-zeta-carotene <-> FADH2 + 4,4'-Diaponeurosporene (SABIO-RK)
KEGG Reaction: R09745
MetaNetX Reaction: MNXR150616
Rhea Reaction: 31405 31404 31403 31406
MetaCyc Reaction: RXN-9305

Staphylococcus aureus: 4,4'-diapophytoene desaturase (EC 1.3.8.2), crtN (O07855). Source: 4,4'-diapophytoene desaturase: catalytic properties of an enzyme from the C(30) carotenoid pathway of Staphylococcus aureus (PMID 10498735).
  FAD + 4,4'-Diapo-zeta-carotene => FADH2 + 4,4'-Diaponeurosporene; recombinant; Km(4,4'-Diapo-zeta-carotene) 0.000245 M